Caption: (a) Condition-specific dependency network (CDN) for TG-101348-sensitive cell lines. Dashed lines represent statistical dependencies while solid lines known interactions. Size of nodes represents node essentiality. (b) CDN for TG-101348-insensitive cell lines. (c) Evidence network for the TG-101348 – DAPK3 drug-mediator pair. All edges represent a known association based from the STRING/STITCH databases. Blue edges represent mediator-gene associations, red edges drug-gene associations, and yellow edge a direct drug-mediator association.
Paper: DIFFERENTIAL PATHWAY DEPENDENCY DISCOVERY ASSOCIATED WITH DRUG RESPONSE ACROSS CANCER CELL LINES . GIL SPEYER, et al. Pac Symp Biocomput. ;22:497-508. PMC5180601, F5
Pathway figure: Condition-specific dependency network (CDN) for TG-101348-sensitive cell lines
